A KEGG ortholog group

Pathways
Cytokine-cytokine receptor interaction (map04060)

Functional classification
KEGG Orthology (KO) > Brite Hierarchies > Protein families: signaling and cellular processes > Cytokines and neuropeptides
Cytokines and neuropeptides > Cytokines > Transforming growth factors (RSTK binding)

This ortholog is bone morphogenetic protein 10.
KEGG ortholog K22670
Symbol: BMP10

Genes in model organisms
Homo sapiens (human): BMP10
Mus musculus (house mouse): Bmp10
Rattus norvegicus (rat): Bmp10
Danio rerio (zebrafish): bmp10, bmp10l

References
Neuhaus H et al. Heart specific expression of mouse BMP-10 a novel member of the TGF-beta superfamily. Mech Dev 80:181-4 (1999) doi:10.1016/S0925-4773(98)00221-4
